Relations of Homo sapiens RAB22A in Comparative Toxicogenomics Database, through Pathway Commons
This database curates links between chemicals and genes. Its gene-to-gene pairs are inferred by rule, often only because both genes are linked to the same chemical, so the cited papers may not show a direct effect.

RAB22A is affected by CGP 52608 [PMID 28238834]; FR900359 [PMID 37730182]; Lactic Acid [PMID 30851411]; Zinc deficiency [PMID 18593933]; aflatoxin B1 [PMID 30157460]; aristolochic acid A [PMID 33212167]; atrazine [PMID 22378314]; benzene [PMID 19162166]; benzene-1,2,4-triol [PMID 17572062]; benzo[a]pyrene [PMID 27901495]; butanal [PMID 26079696]; cadmium dichloride [PMID 24527689, 27510461]; carbamazepine [PMID 25979313]; cobalt dichloride [PMID 19376846]; copper(II) sulfate [PMID 19549813]; crotonaldehyde [PMID 20471460]; cyclosporin A [PMID 20106945, 25562108]; doxorubicin [PMID 29803840]; formaldehyde [PMID 23649840]; methylmercury chloride [PMID 28001369]; nickel atom [PMID 25583101]; ozone [PMID 35430440]; sodium arsenite [PMID 24431212]; sunitinib [PMID 31533062]; temozolomide [PMID 31758290].
RAB22A is affected by tert-butyl hydroperoxide [PMID 15336504]; testosterone [PMID 33359661]; urethane [PMID 28818685]; valproic acid [PMID 23179753, 24935251, 25979313, 28001369, 29154799].
RAB22A is in a complex with RORA.